Pathway figure: Tea-Derived Polyphenols Enhance Drought Resistance of Tea Plants (Camellia sinensis) by Alleviating Jasmonate–Isoleucine Pathway and Flavonoid Metabolism Flow
Paper: Tea-Derived Polyphenols Enhance Drought Resistance of Tea Plants (Camellia sinensis) by Alleviating Jasmonate–Isoleucine Pathway and Flavonoid Metabolism Flow. Haoming Zuo, et al. Int J Mol Sci. 2024 Apr;25(7):3817. PMC11011871, F7
Candidate Homo sapiens genes, from OCR of the figure and alias matching: OLFM1, COL25A1, NSMAF, CNTRL, MAEA, ENG, BEX3, NAT1, APELA, FANCE, ELOVL6, RHBDF2, CARD16, PGPEP1

Caption: DEGs associated with light reactions (A). (B) Relative expression levels of DEGs in light reactions. (C) Relative expression levels of DEGs in Calvin cycle. (D–I) Relative expression levels of DEGs in energy metabolism and relative contents of DAMs. (J–L) Relative expression levels of DEGs in resistance metabolism and relative contents of DAMs. (M) Relative expression levels of DEGs in the growth rhythm system. The heatmap colored in blue and yellow indicates metabolite accumulation. The heatmap colored in green and brown indicates gene expression. CK, control group; DS, drought group; TP, normal externally applied tea polyphenol group; DS + TP, externally applied tea polyphenol group after drought.
